C-type lectin receptor signaling shapes immune responses by steering T cell polarization
Various Tastes of Sugar: The Potential of Glycosylation in Targeting and Modulating Human Immunity via C-Type Lectin Receptors. Stefanie Busold, et al. Front Immunol. 2020;11:134. PMC7019010, F2

C-type lectin receptor signaling shapes immune responses by steering T cell polarization. Upon binding of glycosylated proteins (GP) to C-type lectin receptors (CLR) on dendritic cells (DC), a downstream signaling cascade is becoming activated and can remodel signaling pathways induced by heterologous receptors, such as Toll-like receptors (TLR). The signal initiates the transcription of specific cytokines and chemokines, followed by the secretion of the expressed mediators by the DC. Furthermore, the CLR acts as an endocytosis receptor facilitating the uptake of the GP by the DC. The endocytosed GP is degraded into peptide fragments within compartments of the endocytic processing pathway. These antigenic peptides bind to MHC-II molecules, which are produced in the rough endoplasmic reticulum (RER) and fuse into the endocytic processing pathway. Upon binding of antigenic peptides to MHC-II, the formed complex is transported to the plasma membrane of the DC, where it allows for presentation of antigenic peptides to naïve CD4+ T helper cells (TH) being equipped with the cognate T cell receptor (TCR). This activating signal together with the pro- or anti-inflammatory character of the secreted cytokines determines the polarization of naïve CD4+ T helper cells into specialized subsets. In the context of cross-presentation, ingested antigen can furthermore be presented to cytotoxic CD8+ T cells, which is mediated via MHC-I molecules.
